Curated chemical-gene interactions, Comparative Toxicogenomics Database
Organism: Rattus norvegicus

The compound results in increased expression of mRNA:
- Crh (PMID 16269353)

The compound results in increased expression of protein:
- Crh (PMID 16269353)

Compound: Doxapram (MeSH D004315)
